N(7)-methylguanine-tRNA biosynthesis in Shewanella sp. (strain W3-18-1)

Class: tRNA modification

Member: tRNA (guanine-N(7)-)-methyltransferase, gene trmB (Sputw3181_1312), UniProt A1RHL0, EC 2.1.1.33
  guanosine(46) in tRNA + S-adenosyl-L-methionine = N(7)-methylguanosine(46) in tRNA + S-adenosyl-L-homocysteine [RHEA:42708]
  Evidence for the pathway: by sequence model
